AKAPs: The Architectural Underpinnings of Local cAMP signaling
AKAPs: The Architectural Underpinnings of Local cAMP signaling. Michael D. Kritzer, et al. J Mol Cell Cardiol. ;52(2):351-358. PMC3168680, F2

The yellow boxes represent the mAKAPβ signalosome. A. There is evidence for three conjoined negative feedback loops intrinsic to the mAKAPβ complex that control local cAMP levels: (1) AC5, cAMP, PKA; (2) cAMP, PKA, PDE4D3; and (3) cAMP, Epac1, Rap1, MEK5, ERK5, PDE4D3. βAR stimulation will activate AC5, resulting in cAMP production and PKA activation. PKA phosphorylation inhibits AC5 and activates PDE4D3 activity, resulting in decreased cAMP accumulation [, , ]. The MEK5/ERK5 MAPK pathway is activated in myocytes by α1AR and gp130/LIF-R agonists []. Activation of ERK5 will lead to PDE4D3 inhibition and increased PKA activity []. When high cAMP levels activate the guanine nucleotide exchange factor Epac1, Rap1 will inhibit the ERK5 pathway, reversing the ERK5-mediated inhibition of PDE4D3 and limiting downstream signaling. In addition, there is an incoherent feedforward loop that will oppose PKA phosphorylation of PDE4D3 resulting from PKA phosphorylation and activation of PP2A in the complex. An incoherent feedforward loop is present when two pathways lead to the same effector with opposite results []. Compare PKA-PDE4D3 and PKA-PP2A-PDE4D3. B. Calcineurin Aβ (CaNAβ) may serve as an mAKAPβ signalosome effector. RyR2 bound to mAKAPβ is PKA phosphorylated when myocytes are stimulated by β-agonists, potentially increasing local Ca2+ levels []. Norepinephrine-treatment of myocytes results in CaNAβ recruitment into the complex, where it can catalyze the dephosphorylation and nuclear translocation of NFATc transcription factors []. While not illustrated in this Figure, ERK5 and HIF-1α are also potential effectors for mAKAPβ complexes.

Candidate Homo sapiens genes, from OCR of the figure and alias matching: ADRB2, NR1H4, BFAR, IL6ST, LRPPRC, LIFR, NFATC1, ADCY5, ATP8A2, PRKAR1A, PRKAR1B, PRKAR2A, PRKAR2B, PRKACA, PRKACB, PRKACG, RAP1A, RABGEF1, TERF2IP, RAP1B, MAP2K5, RYR2, MAPK7
